PNPLA8 (Homo sapiens): relations recorded in Comparative Toxicogenomics Database
Gene-to-gene relations here were derived automatically, often by joining two papers through a shared chemical. They need not mean that one gene acts on the other.

PNPLA8 is affected by 17beta-estradiol [PMID 23019147, 31614463]; 17beta-hydroxy-5alpha-androstan-3-one [PMID 29581250]; 2,3,7,8-tetrachlorodibenzodioxine [PMID 19770486, 21632981, 34747641]; 2-palmitoylglycerol [PMID 37199045]; CGP 52608 [PMID 28238834]; CH-223191 [PMID 28655636]; Copper [PMID 20971185]; FR900359 [PMID 37730182]; N(alpha)-methyl-L-tryptophan [PMID 31054353]; Resveratrol [PMID 23557933]; Zinc deficiency [PMID 18593933]; acrylamide [PMID 32763439]; all-trans-retinoic acid [PMID 33167477]; aristolochic acid A [PMID 33212167]; benzo[a]pyrene diol epoxide I [PMID 20018196]; bisphenol A [PMID 23146750, 30248606]; cisplatin [PMID 27594783]; cobalt dichloride [PMID 19320972]; copper(II) oxide [PMID 22077320]; copper(II) sulfate [PMID 19549813]; coumestrol [PMID 19167446]; cyclosporin A [PMID 19770486, 20106945, 21632981, 25562108]; dicrotophos [PMID 28302478]; ethyl methanesulfonate [PMID 23649840]; formaldehyde [PMID 23649840].
PNPLA8 is affected by gallic acid [PMID 34408198]; methyl methanesulfonate [PMID 23649840]; paracetamol [PMID 21420995, 33387578]; perfluorooctanoic acid [PMID 26879310]; silicon dioxide [PMID 25895662]; sodium arsenite [PMID 34032870]; sunitinib [PMID 31533062]; temozolomide [PMID 31758290]; urethane [PMID 28818685]; valproic acid [PMID 19101580, 25979313].
PNPLA8 is in a complex with RORA.